perfluoropropionic acid
Rattus norvegicus, Comparative Toxicogenomics Database, MeSH C033093

Perfluoropropionic acid results in increased expression of mRNA:
- Cyp4a1 (PMID 19407336)
